Organism: Homo sapiens
Source: CollecTRI
Content: signed transcription factor to target gene interactions collected from curated and text-mined resources

Repressed targets (4):
- SOX2 (SRY-box transcription factor 2): NTNU curated; PMID 23492369
- FOS (Fos proto-oncogene, AP-1 transcription factor subunit): NTNU curated, TRRUST; PMID 17182846
- KLF4 (KLF transcription factor 4): NTNU curated; PMID 20937839
- NANOG (Nanog homeobox): NTNU curated; PMID 20937839

Targets with no sign in the literature, counted as activated by default (4):
- LIN28A (lin-28 RNA binding posttranscriptional regulator A): NTNU curated; PMID 20937839
- LIN28B (lin-28 RNA binding posttranscriptional regulator B): NTNU curated; PMID 20937839
- PELP1 (proline, glutamate and leucine rich protein 1): TRRUST; PMID 19605405
- TNFSF11 (TNF superfamily member 11): CytReg, TRRUST; PMID 17891780

Transcription factor: DACH1 (dachshund family transcription factor 1)
